MNXR205870: reaction in the MetaNetX namespace

Reaction: CO2 (MNXM13) + R-3-hydroxypalmitoyl-[acyl-carrier protein] (MNXM1563597) + acyl carrier protein (MNXM1563620) + NADP(+) (MNXM5) = Malonyl-[acyl-carrier protein] (MNXM1564024) + Myristoyl-ACP (n-C14:0ACP) (MNXM1564030) + NADPH (MNXM738702)
Not balanced or not checked.
Compounds:
- CO2 (MNXM13; chebi:16526), CO2, charge 0, SMILES O=C=O
- R-3-hydroxypalmitoyl-[acyl-carrier protein] (MNXM1563597; vmhM:3hpalmACP), C27H51N2O9PS*, charge -1, SMILES [*]OP(=O)([O-])OCC(C)(C)C(O)C(=O)NCCC(=O)NCCSC(=O)CC(O)CCCCCCCCCCCCC
- acyl carrier protein (MNXM1563620; vmhM:ACP), H4S*, charge 0, SMILES [H]S[*]([H])([H])[H]
- NADP(+) (MNXM5; chebi:58349), C21H25N7O17P3, charge -3, SMILES NC(=O)C1=CC=C[N+]([C@@H]2O[C@H](COP(=O)([O-])OP(=O)([O-])OC[C@H]3O[C@@H](N4C=NC5=C4N=CN=C5N)[C@H](OP(=O)([O-])[O-])[C@@H]3O)[C@@H](O)[C@H]2O)=C1
- Malonyl-[acyl-carrier protein] (MNXM1564024; vmhM:malACP), C3H3O3S*, charge 0, SMILES [*]SC(=O)CC(=O)O
- Myristoyl-ACP (n-C14:0ACP) (MNXM1564030; vmhM:myrsACP), C14H27OS*, charge 0, SMILES [*]SC(=O)CCCCCCCCCCCCC
- NADPH (MNXM738702; chebi:57783), C21H26N7O17P3, charge -4, SMILES NC(=O)C1=CN([C@@H]2O[C@H](COP(=O)([O-])OP(=O)([O-])OC[C@H]3O[C@@H](N4C=NC5=C4N=CN=C5N)[C@H](OP(=O)([O-])[O-])[C@@H]3O)[C@@H](O)[C@H]2O)C=CC1

The same reaction in each source database:
- VMH KAS_HP: Nicotinamide adenine dinucleotide phosphate - reduced + 2 h + Malonyl-[acyl-carrier protein] + Myristoyl-ACP (n-C14:0ACP) => Nicotinamide adenine dinucleotide phosphate + Carbon dioxide + acyl carrier protein + R-3-hydroxypalmitoyl-[acyl-carrier protein]
